MNXR180986: D-glucose:D-fructose oxidoreductase

Reaction: beta-D-glucose (MNXM1364060) + beta-D-fructose (MNXM1364098) = D-glucono-1,5-lactone (MNXM1369177) + D-sorbitol (MNXM736685)
Mass and charge balanced.
Compounds:
- beta-D-glucose (MNXM1364060; chebi:15903), C6H12O6, charge 0, SMILES OC[C@H]1O[C@@H](O)[C@H](O)[C@@H](O)[C@@H]1O
- beta-D-fructose (MNXM1364098; chebi:28645), C6H12O6, charge 0, SMILES OC[C@H]1O[C@](O)(CO)[C@@H](O)[C@@H]1O
- D-glucono-1,5-lactone (MNXM1369177; chebi:16217), C6H10O6, charge 0, SMILES O=C1O[C@H](CO)[C@@H](O)[C@H](O)[C@H]1O
- D-sorbitol (MNXM736685; chebi:17924), C6H14O6, charge 0, SMILES OC[C@@H](O)[C@@H](O)[C@H](O)[C@@H](O)CO
EC numbers: 1.1.99.28 (glucose-fructose oxidoreductase)

The same reaction in each source database:
- ModelSEED rxn35606 (D-glucose:D-fructose oxidoreductase; 1.1.99.28-RXN.c.metaexp.BETA-D-FRUCTOSE; glucose-fructose oxidoreductase): beta-D-Glucose + beta-D-Fructose = Gluconolactone + Sorbitol
- ModelSEED rxn35607 (D-glucose:D-fructose oxidoreductase; 1.1.99.28-RXN.p.metaexp.BETA-D-FRUCTOSE; glucose-fructose oxidoreductase): beta-D-Glucose + beta-D-Fructose = Gluconolactone + Sorbitol
